# Px2
Class: ion channel
Family: Connexins and Pannexins
Genes: human PANX2; mouse Panx2; rat Panx2

Ligands:
- Approved drug: flufenamic acid (inhibitor, non-selective; human; little block by flufenamic acid)
- carbenoxolone (inhibitor, non-selective; human)